Organism: Homo sapiens

## Subunits
Transcription initiation factor TFIID subunit 1 (TAF1, UniProt P21675), EC 2.3.1.48; 2.7.11.1. Largest component and core scaffold of the TFIID basal transcription factor complex. Contains novel N- and C-terminal Ser/Thr kinase domains which can autophosphorylate or transphosphorylate other transcription factors. Phosphorylates TP53 on 'Thr-55' which leads to MDM2-mediated degradation of TP53. Phosphorylates GTF2A1 and GTF2F1 on Ser residues. Possesses DNA- binding activity. Essential for progression of the G1 phase of the cell cycle
Transcription initiation factor TFIID subunit 10 (TAF10, UniProt Q12962). TAFs are components of the transcription factor IID (TFIID) complex, PCAF histone acetylase complex and TBP-free TAFII complex (TFTC). TIIFD is a multimeric protein complex that plays a central role in mediating promoter responses to various activators and repressors.
Transcription initiation factor TFIID subunit 11 (TAF11, UniProt Q15544). Core TAFII present in both of the previously described TFIID species which either lack or contain TAFII30 (TFIID alpha and TFIID beta respectively).
Transcription initiation factor TFIID subunit 2 (TAF2, UniProt Q6P1X5). Transcription factor TFIID is one of the general factors required for accurate and regulated initiation by RNA polymerase II. TFIID is a multimeric protein complex that plays a central role in mediating promoter responses to various activators and repressors. It requires core promoter-specific cofactors for productive transcription stimulation. TAF2 stabilizes TFIID binding to core promoter.
Transcription initiation factor TFIID subunit 4 (TAF4, UniProt O00268). Makes part of TFIID is a multimeric protein complex that plays a central role in mediating promoter responses to various activators and repressors. Potentiates transcriptional activation by the AF-2S of the retinoic acid, vitamin D3 and thyroid hormone
Transcription initiation factor TFIID subunit 5 (TAF5, UniProt Q15542). TAFs are components of the transcription factor IID (TFIID) complex, PCAF histone acetylase complex and TBP-free TAFII complex (TFTC). TAFs components-TIIFD are essential for mediating regulation of RNA polymerase transcription. TAF5/TAFII100 interacts strongly with the histone H4-related TAF6/TAFII80 and the histone H3-related TAF9/TAFII31, as well as a stable complex comprised of both TAF5/TAFII80 and TAF6/TAFII31. Apparently weaker interactions of TAF5/TAFII100 with TBP, TAF1/TAFII250, TAF11/TAFII28, and TAF12/TAFII20, but not TAF7/TAFII55, also have been observed.
Transcription initiation factor TFIID subunit 6 (TAF6, UniProt P49848). TAFs are components of the transcription factor IID (TFIID) complex, PCAF histone acetylase complex and TBP-free TAFII complex (TFTC). TIIFD is multimeric protein complex that plays a central role in mediating promoter responses to various activators and repressors.
Transcription initiation factor TFIID subunit 9 (TAF9, UniProt Q16594). Essential for cell viability. TAF9 and TAF9B are involved in transcriptional activation as well as repression of distinct but overlapping sets of genes. May have a role in gene regulation associated with apoptosis. TAFs are components of the transcription factor IID (TFIID) complex, the TBP-free TAFII complex (TFTC), the PCAF histone acetylase complex and the STAGA transcription coactivator-HAT complex. TFIID or TFTC are essential for the regulation of RNA polymerase II-mediated transcription.
TATA-box-binding protein (TBP, UniProt P20226). General transcription factor that functions at the core of the DNA-binding multiprotein factor TFIID. Binding of TFIID to the TATA box is the initial transcriptional step of the pre-initiation complex (PIC), playing a role in the activation of eukaryotic genes transcribed by RNA polymerase II. Component of the transcription factor SL1/TIF-IB complex, which is involved in the assembly of the PIC (preinitiation complex) during RNA polymerase I-dependent transcription. The rate of PIC formation probably is primarily dependent on the rate of association of SL1 with the rDNA promoter. SL1 is involved in stabilization of nucleolar transcription factor 1/UBTF on rDNA.

Enzyme or complex: TFIID complex 1